GHRHR-RAMP3 complex
Homo sapiens, CORUM

Receptor activity-modulating proteins (RAMPs) are accessory molecules that form complexes with specific G protein-coupled receptors (GPCRs) and modulate their functions. RAMPs modulate both G protein dependent and independent signal transduction among the glucagon receptor family members in a receptor-specific manner (PMID: 35256936).

Functions: G-protein alpha-subunit binding; G protein-coupled receptor signaling pathway; cAMP-mediated signaling; arrestin family protein binding
Cell line: COS-7 cells; HEK293A cells
Purification: bioluminescence resonance energy transfer; immunostaining
Reference: PMID 35256936

Subunits (2):
- GHRHR (growth hormone releasing hormone receptor): Growth hormone-releasing hormone receptor
- RAMP3 (receptor activity modifying protein 3): Receptor activity-modifying protein 3
